Organism: Mus musculus
Source: PhosphoSitePlus regulatory sites

Modified sites with a known effect (1):
- S418 phosphorylation: VSQATRGsM______ | function: activity, induced; molecular association, regulation | other binding: Other (induced) | note: induces binding to PIP2 | PMID 36584301

Protein: Kcnj5 (potassium inwardly-rectifying channel, subfamily J, member 5)
Protein type: Channel, potassium; Membrane protein, integral; Membrane protein, multi-pass
UniProt: P48545
